MNXR200109: reaction in the MetaNetX namespace

Reaction: (-)-cyatha-3,12-diene (MNXM1378101) + a reduced flavin (MNXM728238) + O2 (MNXM735438) = erinacol (MNXM1378760) + an oxidized flavin (MNXM729100) + H2O (WATER)
Not balanced or not checked.
Compounds:
- (-)-cyatha-3,12-diene (MNXM1378101; chebi:193155), C20H32, charge 0, SMILES CC1=CC[C@]2(C)CC[C@@]3(C)CCC(C(C)C)=C3[C@H]2CC1
- a reduced flavin (MNXM728238; chebi:62787), C12H11N4O2*, charge 0, SMILES [*]N1C2=CC(C)=C(C)C=C2NC2=C1NC(=O)NC2=O
- O2 (MNXM735438; chebi:15379), O2, charge 0, SMILES O=O
- erinacol (MNXM1378760; chebi:194345), C20H32O, charge 0, SMILES CC1=C[C@H](O)[C@]2(C)CC[C@@]3(C)CCC(C(C)C)=C3[C@H]2CC1
- an oxidized flavin (MNXM729100; chebi:60531), C12H8N4O2*, charge -1, SMILES [*]N1C2=CC(C)=C(C)C=C2N=C2C(=O)[N-]C(=O)N=C21
- H2O (WATER; mnx:WATER), H2O, charge 0, SMILES [H]O[H]
EC numbers: 1.14.14

The same reaction in each source database:
- MetaCyc RXN-23531: (-)-cyatha-3,12-diene + dioxygen + a reduced [NADPH-hemoprotein reductase] => erinacol + H2O + an oxidized [NADPH-hemoprotein reductase]
